# C2b-C6a:C2c+X+*+*-*+*+O6a+O6a:*-*
KEGG reaction class RC03013 (atom-type changes at the reaction centre, the different atoms and the matched atoms)

Substrate-product pairs
- Formate / Trichloroethene

Reactions
- Trichloroethene + Oxygen + 2 H2O + NADH + H+ <=> 2 Formate + 3 Hydrochloric acid + NAD+ (R09152)
